Target: FYB1
Organism: Homo sapiens
Identifier: O15117
Protein name: FYN-binding protein 1

Regulation collected from pathway and interaction resources:
- FYN (Tyrosine-protein kinase Fyn) activates FYB1 [DOMINO, HINT, HPRD, HPRD-phos, IntAct, Lit-BM-17, NetPath, PhosphoNetworks, PhosphoPoint, PhosphoSite, SIGNOR, SPIKE, Wang, iPTMnet, phosphoELM; PMID 17474147, 9207119, 10409671, 7504057, 10570256, 25814554, 10229084, 9748251, 10497204, 20661443, 23979596, 24769494, 26246585, 30305305, 33431658, 16713569]
- SRC (Proto-oncogene tyrosine-protein kinase Src) acts on FYB1 [HPRD, Li2012, PhosphoPoint, REACH, Sparser; PMID 16020549, 19632164]
- Signalling regulators without a cited paper, each activates FYB1: CD247, CD3D, CD3E, CD3G, CD4, HLA-DRA, HLA-DRB1 [Wang]
- Signalling regulators without a cited paper, each inhibits FYB1: PTPN11 [Wang]
- AR (Androgen receptor) regulates transcription of FYB1 [HTRIdb; PMID 20610535]
- ESR2 (Estrogen receptor beta) induces transcription of FYB1 [HTRI, HTRIdb, DoRothEA confidence D; PMID 20034404]
- FOXP3 (Forkhead box protein P3) regulates transcription of FYB1 [HTRIdb; PMID 20554955]
- Phosphorylation at Tyr559 by FYN [PhosphoSite]
- Phosphorylation at Tyr569 by FYN [PhosphoSite]
- Phosphorylation at Tyr571 by FYN [PhosphoSite]
- Phosphorylation at Tyr581 by FYN [HPRD, PhosphoSite, phosphoELM]
- Phosphorylation at Tyr595 by FYN [HPRD, KEA, PhosphoNetworks, PhosphoSite, SIGNOR, phosphoELM; PMID 10570256, 10409671]
- Phosphorylation at Tyr605 by FYN [HPRD, PhosphoSite, phosphoELM]
- Phosphorylation at Tyr625 by FYN [PhosphoSite]
- Phosphorylation at Tyr651 by FYN [HPRD, KEA, PhosphoSite, SIGNOR, phosphoELM; PMID 10570256, 10409671]
- Phosphorylation at Tyr697 by FYN [HPRD, KEA, PhosphoNetworks; PMID 10570256, 10409671]
- Phosphorylation at Tyr707 by FYN [HPRD, PhosphoSite, phosphoELM]
- Phosphorylation at Tyr755 by FYN [PhosphoSite]
- Phosphorylation at Tyr757 by FYN [PhosphoSite]
- Phosphorylation at Tyr771 by FYN [PhosphoSite]
- Phosphorylation at Tyr780 by FYN [PhosphoSite]
- Phosphorylation at Tyr811 by FYN [HPRD, PhosphoSite]
- Phosphorylation at Tyr813 by FYN [HPRD, PhosphoSite]
- Phosphorylation at Tyr827 by FYN [PhosphoSite]
- Phosphorylation at Tyr836 by FYN [PhosphoSite]
- Binding partners, no direction known: ABL1 [DOMINO, SPIKE; PMID 17474147]; ENAH [HPRD, NetPath, SPIKE, Wang; PMID 10747096]; EVL [HPRD, NetPath, SPIKE, Wang; PMID 10747096]; LCP2 [DOMINO, HINT, HPRD, InnateDB, IntAct, Lit-BM-17, NetPath, SPIKE, Wang; PMID 9207119, 10570256, 10671560, 19812192, 20534575, 22074159, 10497204, 9115214, 25814554, 10747096]; NCK1 [DOMINO, HINT, Lit-BM-17, NetPath, SPIKE, Wang; PMID 17474147, 22074159, 10747096]; NCK2 [HINT, IntAct, Lit-BM-17; PMID 22074159, 25814554]; SH2D1A [DOMINO, HPRD, Lit-BM-17, SPIKE; PMID 15096483, 12458214]; SKAP1 [DOMINO, HINT, HPRD, IntAct, Lit-BM-17, SPIKE; PMID 16461356, 9671755, 9748251, 19798671]; SKAP2 [HINT, HPRD, NetPath, SPIKE, Wang; PMID 29568343, 33961781, 9671755, 9755858]; VASP [ELM, HPRD, LMPID, NetPath, SPIKE, Wang; PMID 10747096]; WAS [HPRD, NetPath, Wang; PMID 10747096]

Intercellular roles and location: intracellular
NetPath pathways: Kit Receptor; T Cell Receptor (TCR)